# NEPHROTIC SYNDROME, TYPE 3
Organism: Homo sapiens
Source: DisGeNet, disease

Members (2):
NPHS1, PLCE1